Organism: Homo sapiens
Source: CollecTRI2
Regulator class: candidate transcription cofactor
Content: signed links from curated resources and from text mining of abstracts (ExTRI2); counts in brackets are statements of an increase or a decrease

Activated targets (58):
- AKT1 (AKT serine/threonine kinase 1): ExTRI2 (7 up, 0 down); PMID 30119889, 25745998, 34320120
- AR (androgen receptor): ExTRI2 (2 up, 0 down); PMID 34659545, 23349811, 18829551
- ATG4B (autophagy related 4B cysteine peptidase): ExTRI2; PMID 36858264
- AURKA (aurora kinase A): ExTRI2; PMID 37217070
- CCND1 (cyclin D1): ExTRI2 (6 up, 1 down); PMID 17412694, 28244855, 26212035, 17699760, 33169694, 30029874
- CD24 (CD24 molecule): ExTRI2; PMID 36584909
- CDC42 (cell division cycle 42): ExTRI2; PMID 34853057
- CDKN1A (cyclin dependent kinase inhibitor 1A): ExTRI2, NTNU Curated (6 up, 2 down); PMID 15660129, 22986526, 17699760, 25842873
- CDKN1B (cyclin dependent kinase inhibitor 1B): ExTRI2; PMID 30879402
- CEBPD (CCAAT enhancer binding protein delta): ExTRI2 (2 up, 0 down); PMID 36071319
- CTNNB1 (catenin beta 1): ExTRI2 (10 up, 1 down); PMID 28244855, 31982037, 23349811, 37405957, 28751441, 38036507, 31032220, 20589163 and 2 more
- ERAL1 (Era like 12S mitochondrial rRNA chaperone 1): ExTRI2; PMID 11250900
- ESR1 (estrogen receptor 1): ExTRI2 (2 up, 0 down); PMID 18631126, 20589163, 10409727, 19718048
- FABP1 (fatty acid binding protein 1): ExTRI2 (2 up, 0 down); PMID 32817263
- FOS (Fos proto-oncogene, AP-1 transcription factor subunit): ExTRI2 (3 up, 0 down); PMID 23143267
- FOSL1 (FOS like 1, AP-1 transcription factor subunit): ExTRI2 (2 up, 0 down); PMID 17699760, 31015574
- FOXM1 (forkhead box M1): ExTRI2 (2 up, 0 down); PMID 36997114
- H19 (H19 imprinted maternally expressed transcript): ExTRI2, TRRUST; PMID 20966046
- HES1 (hes family bHLH transcription factor 1): ExTRI2; PMID 23396200
- HSPA4 (heat shock protein family A (Hsp70) member 4): ExTRI2; PMID 30721563
- IL1B (interleukin 1 beta): ExTRI2; PMID 32358484
- JAK2 (Janus kinase 2): ExTRI2; PMID 31870221
- JUN (Jun proto-oncogene, AP-1 transcription factor subunit): ExTRI2; PMID 17699760
- KLF1 (KLF transcription factor 1): ExTRI2 (2 up, 0 down); PMID 38000658
- KLK3 (kallikrein related peptidase 3): ExTRI2; PMID 18829551
- LGALS4 (galectin 4): ExTRI2; PMID 15464984
- LMO4 (LIM domain only 4): ExTRI2; PMID 36347834
- MACC1 (MET transcriptional regulator MACC1): ExTRI2; PMID 37664587
- MAPT (microtubule associated protein tau): ExTRI2 (3 up, 0 down); PMID 21343338
- MDM2 (MDM2 proto-oncogene): ExTRI2; PMID 19995069
- MGMT (O-6-methylguanine-DNA methyltransferase): ExTRI2 (4 up, 0 down); PMID 37793472
- MIR182 (microRNA 182): ExTRI2; PMID 22086602, 26739063
- MIR196A2 (microRNA 196a-2): ExTRI2; PMID 26739063
- MIR34A (microRNA 34a): ExTRI2; PMID 26739063
- MTOR (mechanistic target of rapamycin kinase): ExTRI2 (2 up, 1 down); PMID 36442590, 28216662, 30281815
- MYC (MYC proto-oncogene, bHLH transcription factor): ExTRI2 (9 up, 0 down); PMID 28244855, 31548374, 35604033, 26212035, 17699760, 17412694, 28751441
- NFAT5 (nuclear factor of activated T cells 5): ExTRI2 (2 up, 0 down); PMID 22266867, 26209609
- NPEPPS (aminopeptidase puromycin sensitive): ExTRI2; PMID 23349811
- NR3C1 (nuclear receptor subfamily 3 group C member 1): ExTRI2 (3 up, 0 down); PMID 36071319
- PDGFRB (platelet derived growth factor receptor beta): ExTRI2 (3 up, 0 down); PMID 34659545
- PHGDH (phosphoglycerate dehydrogenase): ExTRI2; PMID 36512632
- PLK1 (polo like kinase 1): ExTRI2 (4 up, 0 down); PMID 24626184
- PTGDR (prostaglandin D2 receptor): ExTRI2; PMID 37217070
- PTK2 (protein tyrosine kinase 2): ExTRI2; PMID 28751441
- RPS6KB1 (ribosomal protein S6 kinase B1): ExTRI2; PMID 28216662
- RUNX2 (RUNX family transcription factor 2): ExTRI2 (3 up, 0 down); PMID 17960593, 18631126
- SNAI1 (snail family transcriptional repressor 1): ExTRI2; PMID 20676135
- STAT3 (signal transducer and activator of transcription 3): ExTRI2 (2 up, 0 down); PMID 27941883, 32142763
- TAS2R64P (taste 2 receptor member 64, pseudogene): ExTRI2; PMID 11250900
- TCF12 (transcription factor 12): ExTRI2; PMID 30733679
- TCF4 (transcription factor 4): ExTRI2; PMID 25499975
- TIMP2 (TIMP metallopeptidase inhibitor 2): ExTRI2; PMID 35851988
- TMEM147 (transmembrane protein 147): ExTRI2; PMID 37217070
- TNFRSF25 (TNF receptor superfamily member 25): ExTRI2; PMID 22476084
- TP53 (tumor protein p53): ExTRI2 (6 up, 0 down); PMID 20225156, 15660129, 36921295, 22986526, 20589163, 18631126, 24626184, 8613688
- VEGFA (vascular endothelial growth factor A): ExTRI2; PMID 15304501
- WTIP (WT1 interacting protein): ExTRI2; PMID 33108271
- YAP1 (Yes1 associated transcriptional regulator): ExTRI2; PMID 33108271

Repressed targets (33):
- PRC1 (protein regulator of cytokinesis 1): ExTRI2; PMID 28111200
- EOMES (eomesodermin): ExTRI2; PMID 37265401
- MSR1 (macrophage scavenger receptor 1): ExTRI2 (3 up, 1 down); PMID 29522752
- MCM10 (minichromosome maintenance 10 replication initiation factor): ExTRI2; PMID 36347834
- EPCAM (epithelial cell adhesion molecule): ExTRI2 (0 up, 2 down); PMID 27338022
- IFNA1 (interferon alpha 1): ExTRI2; PMID 37462751
- IFNB1 (interferon beta 1): ExTRI2 (0 up, 2 down); PMID 35583334
- TCF7 (transcription factor 7): ExTRI2; PMID 37265401
- SMG5 (SMG5 nonsense mediated mRNA decay factor): ExTRI2; PMID 23788676
- DHX58 (DExH-box helicase 58): ExTRI2; PMID 35583334, 33909701
- HSPA1A (heat shock protein family A (Hsp70) member 1A): ExTRI2; PMID 30721563
- BCL2 (BCL2 apoptosis regulator): ExTRI2 (2 up, 1 down); PMID 31626956, 24379358
- DVL1 (dishevelled segment polarity protein 1): ExTRI2; PMID 33042264
- TBK1 (TANK binding kinase 1): ExTRI2; PMID 37462751
- VIM (vimentin): ExTRI2 (1 up, 1 down); PMID 33169694, 35851988
- PKD1 (polycystin 1, transient receptor potential channel interacting): ExTRI2 (0 up, 4 down); PMID 32724471
- HIF1A (hypoxia inducible factor 1 subunit alpha): ExTRI2; PMID 36724232
- CDH1 (cadherin 1): ExTRI2; PMID 25842873, 33169694
- UBXN1 (UBX domain protein 1): ExTRI2; PMID 33754075
- CDK2 (cyclin dependent kinase 2): ExTRI2; PMID 33169694, 30029874
- FOXO3 (forkhead box O3): ExTRI2; PMID 25745998
- IGF2 (insulin like growth factor 2): ExTRI2, TRRUST; PMID 20966046
- CD44 (CD44 molecule (IN blood group)): ExTRI2; PMID 18829551
- CCNE1 (cyclin E1): ExTRI2 (1 up, 1 down); PMID 30733679
- SQSTM1 (sequestosome 1): ExTRI2; PMID 30281815
- SUZ12 (SUZ12 polycomb repressive complex 2 subunit): ExTRI2; PMID 27338022
- IL6 (interleukin 6): ExTRI2 (0 up, 2 down); PMID 35583334
- MBP (myelin basic protein): ExTRI2; PMID 29622601
- IL10 (interleukin 10): ExTRI2; PMID 36724232
- DUSP5 (dual specificity phosphatase 5): ExTRI2 (0 up, 3 down); PMID 30387548
- AKAP4 (A-kinase anchoring protein 4): ExTRI2; PMID 17485482
- RYBP (RING1 and YY1 binding protein): ExTRI2 (0 up, 3 down); PMID 28111200, 28388433
- DDX17 (DEAD-box helicase 17): ExTRI2 (0 up, 2 down); PMID 17485482, 23788676

Targets with no sign in the literature, given a positive sign by the database's default rules (20):
- MBNL1 (muscleblind like splicing regulator 1): ExTRI2; PMID 37882878
- MYOD1 (myogenic differentiation 1): ExTRI2; PMID 18631126
- HRAS (HRas proto-oncogene, GTPase): ExTRI2; PMID 18698352
- GATA6 (GATA binding protein 6): ExTRI2; PMID 30879402
- STAT1 (signal transducer and activator of transcription 1): ExTRI2; PMID 34021034
- RECK (reversion inducing cysteine rich protein with kazal motifs): ExTRI2; PMID 28740544
- TIMP3 (TIMP metallopeptidase inhibitor 3): ExTRI2; PMID 28740544
- GSK3B (glycogen synthase kinase 3 beta): ExTRI2; PMID 24275493
- MCL1 (MCL1 apoptosis regulator, BCL2 family member): ExTRI2; PMID 35604033
- HOTAIR (HOX transcript antisense RNA): ExTRI2; PMID 29740493, 27338022
- KRAS (KRas proto-oncogene, GTPase): ExTRI2; PMID 35604033
- EREG (epiregulin): ExTRI2; PMID 24275493
- BNIP3 (BCL2 interacting protein 3): ExTRI2; PMID 25842873
- BIRC3 (baculoviral IAP repeat containing 3): ExTRI2; PMID 35604033
- MIR145 (microRNA 145): ExTRI2; PMID 22876303
- IL2RA (interleukin 2 receptor subunit alpha): ExTRI2; PMID 23396200
- TNNT2 (troponin T2, cardiac type): ExTRI2; PMID 22156369
- XIAP (X-linked inhibitor of apoptosis): ExTRI2; PMID 35604033
- MYOG (myogenin): ExTRI2; PMID 19723804
- MALAT1 (metastasis associated lung adenocarcinoma transcript 1): ExTRI2; PMID 29740493

Regulator: DDX5 (DEAD-box helicase 5)
